PACSIN3 (protein kinase C and casein kinase substrate in neurons 3)
Signalling relations curated in SPIKE. Organism: Homo sapiens.

- Interacts with: NOL3 (Y2H) [PMID 17145710, 17353931]; MAPK1 (Y2H) [PMID 17145710]; RPL23A (Y2H) [PMID 17145710, 17353931]; PYGM (Y2H) [PMID 17145710, 17353931]; PEBP1 (Y2H) [PMID 17145710]; GRWD1 (Y2H) [PMID 17145710]; ADAM15 (Y2H) [PMID 16374509, 17145710]; FBL (Y2H) [PMID 17145710]; SOS1 (Y2H) [PMID 17145710]; SOS2 (Y2H) [PMID 17145710]; ADAM9 (Y2H) [PMID 17145710]